A KEGG ortholog group

## Pathways
* Virion - Adenovirus (map03267)

## Functional classification
* KEGG Orthology (KO) > Brite Hierarchies > Viral protein families > Viral proteins
* Viral proteins > dsDNA viruses > Human adenovirus

Name of this ortholog: Mastadenovirus pre-core protein X
KEGG ortholog K26008
Symbol: L2

## References
* Ishiko H et al. Novel human adenovirus causing nosocomial epidemic keratoconjunctivitis. J Clin Microbiol 46:2002-8 (2008) doi:10.1128/JCM.01835-07
* Keller M et al. Biophysical characterization of the DNA binding and condensing properties of adenoviral core peptide mu. Biochemistry 41:652-9 (2002) doi:10.1021/bi0156299
